2-hydroxybiphenyl 3-monooxygenase
Rhea reaction RHEA:11996

Enzyme classification: EC 1.14.13.44, 2-hydroxybiphenyl 3-monooxygenase
Equation: biphenyl-2-ol + NADH + O2 + H(+) = biphenyl-2,3-diol + NAD(+) + H2O
Participants:
- biphenyl-2-ol: CHEBI:17043; formula C12H10O, charge 0; SMILES Oc1ccccc1-c1ccccc1
- NADH [NADH(2−)]: CHEBI:57945; formula C21H27N7O14P2, charge -2; SMILES NC(=O)C1=CN([C@@H]2O[C@H](COP(=O)([O-])OP(=O)([O-])OC[C@H]3O[C@@H](n4cnc5c(N)ncnc54)[C@H](O)[C@@H]3O)[C@@H](O)[C@H]2O)C=CC1
- O2 [dioxygen]: CHEBI:15379; formula O2, charge 0; SMILES O=O
- H(+) [hydron]: CHEBI:15378; formula H, charge 1; SMILES [H+]
- biphenyl-2,3-diol: CHEBI:16205; formula C12H10O2, charge 0; SMILES Oc1cccc(-c2ccccc2)c1O
- NAD(+) [NAD(1−)]: CHEBI:57540; formula C21H26N7O14P2, charge -1; SMILES NC(=O)c1ccc[n+]([C@@H]2O[C@H](COP(=O)([O-])OP(=O)([O-])OC[C@H]3O[C@@H](n4cnc5c(N)ncnc54)[C@H](O)[C@@H]3O)[C@@H](O)[C@H]2O)c1
- H2O [water]: CHEBI:15377; formula H2O, charge 0; SMILES O
Reaction SMILES (left to right): OC1=CC=CC=C1C1=CC=CC=C1.NC(=O)C1=CN([C@@H]2O[C@H](COP(=O)([O-])OP(=O)([O-])OC[C@H]3O[C@@H](N4C=NC5=C4N=CN=C5N)[C@H](O)[C@@H]3O)[C@@H](O)[C@H]2O)C=CC1.O=O.[H+]>>OC1=C(O)C(C2=CC=CC=C2)=CC=C1.NC(=O)C1=CC=C[N+]([C@@H]2O[C@H](COP(=O)([O-])OP(=O)([O-])OC[C@H]3O[C@@H](N4C=NC5=C4N=CN=C5N)[C@H](O)[C@@H]3O)[C@@H](O)[C@H]2O)=C1.[H]O[H]
Status: approved, chemically balanced.
Gene Ontology function: GO:0047544 2-hydroxybiphenyl 3-monooxygenase (NADH) activity
Cross-references: MetaCyc 2-HYDROXYBIPHENYL-3-MONOOXYGENASE-RXN; KEGG R03964

Literature: PMID:3214154
